Caption: Degradation of phenylalanine and biosynthesis of TDA in P. gallaeciensis. Phe, phenylalanine; PP, phenylpyruvate; PhAc-CoA, phenylacetyl-CoA; PhAc, phenylacetate; TDA, tropodithietic acid; TCA cycle, tricarboxylic acid cycle. Genes investigated in this study are shown in bold. Unknown reactions with respect to enzyme functions are indicated by question marks.
Paper: Genetic Analysis of the Upper Phenylacetate Catabolic Pathway in the Production of Tropodithietic Acid by Phaeobacter gallaeciensis. Martine Berger, et al. Appl Environ Microbiol. 2012 May;78(10):3539-3551. PMC3346364, F8
Pathway figure: Degradation of phenylalanine and biosynthesis of TDA in P
